MNXR144602: 3'-hydroxyechinenone,NADH:oxygen 3-oxidoreductase

Reaction: all-trans-adonixanthin = 3'-hydroxyechinenone
Not balanced or not checked.
Compounds:
- all-trans-adonixanthin (MNXM3897; chebi:80217), C40H54O3, charge 0, SMILES CC1=C(/C=C/C(C)=C/C=C/C(C)=C/C=C/C=C(C)/C=C/C=C(C)/C=C/C2=C(C)C(=O)[C@@H](O)CC2(C)C)C(C)(C)C[C@H](O)C1
- 3'-hydroxyechinenone (MNXM734802; metacycM:CPD-7861), C40H54O2, charge 0, SMILES CC1=C(/C=C/C(C)=C/C=C/C(C)=C/C=C/C=C(C)/C=C/C=C(C)/C=C/C2=C(C)C(=O)CCC2(C)C)C(C)(C)CC(O)C1
EC numbers: 1.14.13.-; 1.14.13.129 (Transferred entry: 1.14.15.24)

The same reaction in each source database:
- ModelSEED rxn07400 (3'-hydroxyechinenone,NADH:oxygen 3-oxidoreductase; BETA-OHASE 1 (BETA-HYDROXYLASE 1); R07569; beta-carotene hydroxylase): 3-Hydroxyechinenone = Adonixanthin
- ModelSEED rxn31343 (BETA-OHASE 1 (BETA-HYDROXYLASE 1); beta-carotene hydroxylase; 3'-hydroxyechinenone,NADH:oxygen 3-oxidoreductase; BETA-OHASE 1 (BETA-HYDROXYLASE 1); R_R07569_c; beta-carotene hydroxylase): 3-Hydroxyechinenone = Adonixanthin
